A human gene variant entry

Variations
mutations; OmimVar: 176635

Networks
DNA replication (nt06509)

Diseases
Primordial dwarfism-immunodeficiency-lipodystrophy syndrome (H02625)

This variant is PRIM1 mutation.
KEGG variant 5557v1, Homo sapiens
Type: Loss of function
Gene: PRIM1  DNA primase small subunit

References
Parry DA et al. PRIM1 deficiency causes a distinctive primordial dwarfism syndrome. Genes Dev 34:1520-1533 (2020) doi:10.1101/gad.340190.120
